Organism: Homo sapiens

Regulation collected from pathway and interaction resources:
- MYC (Myc proto-oncogene protein) activates [this gene product] [SPIKE; PMID 17093053]
- Binding partners, no direction known: MBIP [HINT, HPRD, HuRI, IntAct, SPIKE; PMID 33961781, 16189514, 19060904, 32296183]; TRIM27 [HuRI, IntAct; PMID 25416956, 32296183]

Intercellular roles and location: intracellular

Target: KAT14
Identifier: Q9H8E8
Protein name: Cysteine-rich protein 2-binding protein